Relations of Homo sapiens BID in PhosphoSitePlus, through Pathway Commons

BID has its phosphorylation controlled by CSNK1A1 [PMID 24767991, 36202990]; MAPK10 [PMID 25077544, 25326334]; MAPK8 [PMID 25077544, 25326334]; MAPK9 [PMID 25077544, 25326334].
BID has its state changed by MAPK8 [PMID 20534739, 25077544, 25326334].